KDM5C
Type: protein
Organism: Homo sapiens
Identifier: P41229
Protein name: Lysine-specific demethylase 5C

Curated causal relations that act on it:
2-oxoglutarate(2-) (small molecule) up-regulates the activity of KDM5C by chemical activation.
  Evidence (PMID 29981745): Histone lysine demethylases (KDMs) are 2-oxoglutarate-dependent dioxygenases (2-OGDDs) that regulate gene expression by altering chromatin structure.  2-OG is a central intermediate of the Krebs cycle, where it is produced by isocitrate dehydrogenase (IDH) isoenzymes 2 and 3.

RNF4 (E3 ubiquitin-protein ligase RNF4) up-regulates the activity of KDM5C by sumoylation.
  Evidence (PMID 33859667; Homo sapiens): Hendriks and coworkers showed that, in response to alkylation damage by methyl methanesulfonate (MMS), SUMOylated JARID1B (KDM5B) is ubiquitylated by the SUMOtargeted ubiquitin ligase RNF4 and degraded by the proteasome, whereas JARID1C (KDM5C) is SUMOylated and recruited to the chromatin to demethylate histone H3K4 (Hendriks et al., 2015).

BRD4 (Bromodomain-containing protein 4) increases the expression of KDM5C by transcriptional regulation (indirect).
  Evidence (PMID 30921702; Homo sapiens): KDM5C was transcriptionally upregulated by bromodomain-containing protein 4 (BRD4), and knockdown KDM5C sensitized the therapeutic effects of CRPC cells to the bromodomain and extraterminal (BET) inhibitor.

EPAS1 (Endothelial PAS domain-containing protein 1) increases the expression of KDM5C by transcriptional regulation.
  Evidence (PMID 32938217; Homo sapiens): To this end, we confirm that KDM3A, KDM4B, KDM4C, KDM5B, KDM5C, and KDM62 are direct targets of HIF-1a while extent the list of known targets to KDM2A, KDM2B, KDM4D, KDM5A, and KDM6A. The results demonstrated that majority of the KDMs were similarly induced (KDM2A, KDM2B, KDM3A, KDM4B, KDM4C, KDM4D, KDM5A, KDM5B, KDM5C, KDM6B, and KDM7A) or repressed (KDM NO66 and KDM1A) by both HIF-1a and HIF-2a.

HIF1A (Hypoxia-inducible factor 1-alpha) increases the expression of KDM5C by transcriptional regulation.
  Evidence (PMID 32938217; Homo sapiens): To this end, we confirm that KDM3A, KDM4B, KDM4C, KDM5B, KDM5C, and KDM62 are direct targets of HIF-1a while extent the list of known targets to KDM2A, KDM2B, KDM4D, KDM5A, and KDM6A. The results demonstrated that majority of the KDMs were similarly induced (KDM2A, KDM2B, KDM3A, KDM4B, KDM4C, KDM4D, KDM5A, KDM5B, KDM5C, KDM6B, and KDM7A) or repressed (KDM NO66 and KDM1A) by both HIF-1a and HIF-2a.

CNOT4 (CCR4-NOT transcription complex subunit 4) destabilizes KDM5C by ubiquitination.
  Evidence (PMID 19346402; Homo sapiens): In our study, we show that the protein level of the yeast histone H3 Lys 4 (H3 K4) demethylase Jhd2/Kdm5 is modulated through polyubiquitination by the E3 ubiquitin ligase Not4 and turnover by the proteasome. Finally, we show that human NOT4 can polyubiquitinate human JARID1C/SMCX, a homolog of Jhd2, suggesting that this is likely a conserved mechanism. We propose that Not4 is an E3 ubiquitin ligase that monitors and controls a precise amount of Jhd2 protein so that the proper balance between histone demethylase and histone methyltransferase activities occur in the cell, ensuring appropriate levels of H3 K4 trimethylation and gene expression.